An enzyme

Name of this enzyme: Deleted entry
EC 3.4.99.34
Class: Hydrolases > Acting on peptide bonds (peptidases) > Endopeptidases of unknown catalytic mechanism (sub-subclass is currently empty)

## Comment
  Deleted entry: mytilidase

## History
  EC 3.4.99.34 created 1981, deleted 1992
